POLR2E: innate immunity interactions
Curated in InnateDB. Organism: Homo sapiens.

- Phosphorylation of POLR2E by SRPK1 (phosphorylation reaction; SRPK1 as enzyme, POLR2E as enzyme target). protein kinase assay, PMID 23602568
- RNF2 interacts with POLR2E (physical association). coimmunoprecipitation, epithelial cell, prostate gland, PMID 24457600; affinity chromatography technology, PMID 24457600